Category: Carcinoma in situ of bladder
Organism: Homo sapiens
Source: DisGeNet, disease

Members (15):
ATM, ERBB3, ERCC2, FANCC, FGFR3, HRAS, KDM6A, MDM4, MTOR, NOTCH1, NOTCH2, RB1, STAG2, TBL1XR1, TSC1